Relations of Homo sapiens LTA in Comparative Toxicogenomics Database, through Pathway Commons
This database curates links between chemicals and genes. Its gene-to-gene pairs are inferred by rule, often only because both genes are linked to the same chemical, so the cited papers may not show a direct effect.

LTA changes the state of CASP3; NFKBIA; PARP1; RELA.
LTA controls expression of BIRC3; CFLAR; XIAP.
LTA has its expression controlled by IL10 [PMID 16173061]; NQO1 [PMID 21034357]; NR1I2 [PMID 22790967].
LTA is affected by (-)-demecolcine [PMID 23649840]; 1-nitropyrene [PMID 19428942]; 17beta-estradiol [PMID 23373633]; 2,2',4,4',5,5'-hexachlorobiphenyl [PMID 20638727]; 2,6-dichloroindophenol [PMID 21034357]; 3-chloropropane-1,2-diol [PMID 28070108]; 4,4'-sulfonyldiphenol [PMID 33312107]; Arsenic [PMID 19962721]; Arsenic Trioxide [PMID 19730151, 20458559, 27430728]; CGP 52608 [PMID 28238834]; N,N,N',N'-tetrakis(2-pyridylmethyl)ethylenediamine [PMID 12888634]; Resveratrol [PMID 23224687, 23557933]; S-(1,2-dichlorovinyl)-L-cysteine [PMID 35811015]; Vincristine [PMID 23649840]; acrylamide [PMID 32763439]; aripiprazole [PMID 31476115]; aristolochic acid A [PMID 33212167]; asbestos [PMID 22398240]; benzo[a]pyrene [PMID 27901495]; bis(2-chloroethyl) sulfide; bisphenol A [PMID 34947998, 37244401]; bromoacetate [PMID 19753638]; cadmium atom [PMID 35301059]; cinnamaldehyde [PMID 19000754]; cisplatin [PMID 27392435].
LTA is affected by cobalt dichloride [PMID 25281833]; curcumin [PMID 16101141, 17198877, 27430728]; cyclosporin A [PMID 1371491]; fluoride salt [PMID 19962721]; gemcitabine [PMID 20531411]; indometacin [PMID 17873517]; iron(2+) sulfate (anhydrous) [PMID 19428942, 21540303]; lipopolysaccharide [PMID 12057914, 22777745, 25843059, 31059760, 35811015]; methylarsonous acid [PMID 20045430]; ozone [PMID 31476115]; paracetamol [PMID 31059760]; paraquat [PMID 18836921, 36108500]; potassium dichromate [PMID 18332044]; silicon dioxide [PMID 19428942]; sodium arsenite [PMID 21281968]; tacrolimus hydrate [PMID 1371491]; troglitazone [PMID 19631733]; usnic acid [PMID 22777745]; vemurafenib [PMID 27169980]; zinc dichloride [PMID 19428942, 21540303]; zinc pyrithione [PMID 21424779].
LTA is in a complex with RORA.